# 2-Octaprenyl-6-methoxyphenol + Oxygen + NADPH <=> 2-Octaprenyl-6-methoxy-1,4-benzoquinone + NADP+ + H2O
KEGG reaction R04989

## Equation
2-Octaprenyl-6-methoxyphenol + Oxygen + NADPH <=> 2-Octaprenyl-6-methoxy-1,4-benzoquinone + NADP+ + H2O

## Substrate-product pairs
  NADPH / NADP+ (RC00001)
  2-Octaprenyl-6-methoxyphenol / 2-Octaprenyl-6-methoxy-1,4-benzoquinone (RC02670)

## Pathways
  Ubiquinone and other terpenoid-quinone biosynthesis (map00130)
  Biosynthesis of secondary metabolites (map01110)

## Enzymes
  (EC 1.14.13.-)

## Orthologs
  2-octaprenyl-6-methoxyphenol hydroxylase (ubiH, K03185): E. coli ubiH

## Comment
  UbiH
